Ergosterol synthesis pathway in Aspergillus fumigatus
In vivo efficacy of pitavastatin combined with itraconazole against Aspergillus fumigatus in silkworm models. Hidetaka Majima, et al. Microbiol Spectr. 2023;11(5):e02666-23. PMC10581172, F1

Ergosterol synthesis pathway in Aspergillus fumigatus. Azoles inhibit Cyp51 and statins inhibit Hmg1 on the ergosterol synthesis pathway.
